MicroRNA: unveiling novel mechanistic and theranostic pathways in diabetic cardiomyopathy
MicroRNA: unveiling novel mechanistic and theranostic pathways in diabetic cardiomyopathy. Akash De, et al. Front Pharmacol. 2025;16(NA). PMC12325205, F2

Molecular Signalling with miRNA: Signalling pathway involved in the progression of DCM with miRNA regulations

Candidate Homo sapiens genes, from OCR of the figure and alias matching: MIR150, SMAD7, SMAD3
